Organism: Homo sapiens

Receptors in cell-cell communication lists:
IL12RB1 (Interleukin-12 receptor subunit beta-1): listed by Baccin 2019 (via LIANA), CellCall (via LIANA), CellTalkDB, Cellinker (via LIANA), ConnectomeDB2025, Guide to Pharmacology (via LIANA), HPMR (via LIANA), LRdb, NicheNet v1, NicheNet v2, OmniPath ligrecextra, Pavlicev 2017, Qiao 2014, Ramilowski 2015, connectomeDB2020, iTALK; secreted ligand; inferred from the human pair; literature supported; stimulation; cytokine; PMID 11086056, 7911493, 8943050, 12023369, 11114383, 7527811, 23331499
IL12RB2 (Interleukin-12 receptor subunit beta-2): listed by Baccin 2019 (via LIANA), CellCall (via LIANA), CellTalkDB, ConnectomeDB2025, Guide to Pharmacology (via LIANA), HPMR (via LIANA), LRdb, NicheNet v1, NicheNet v2, OmniPath ligrecextra, Pavlicev 2017, Qiao 2014, Ramilowski 2015, connectomeDB2020, iTALK; secreted ligand; literature supported; stimulation; cytokine; PMID 943050, 22306691, 8943050, 11086056
CD28 (T-cell-specific surface glycoprotein CD28): listed by CellTalkDB, Cellinker (via LIANA), LIANA consensus, LRdb, NicheNet v1, NicheNet v2, OmniPath ligrecextra, Ramilowski 2015, iTALK; literature supported; predicted; cytokine; PMID 7516408
IL6ST (Interleukin-6 receptor subunit beta): listed by ConnectomeDB2025, NicheNet v1; inferred from the human pair; predicted; PMID 22306691
EBI3 (Interleukin-27 subunit beta): listed by Qiao 2014

Ligand: IL12A
Protein name: Interleukin-12 subunit alpha